Category: immunoglobulin like
Organism: Homo sapiens
Source: HGNC, functional category of intercellular communication
Parent category: receptor

Members (6):
LILRA1, LILRA2, LILRA3, LILRA4, LILRA5, LILRA6